Transcription factor: CC2D1A (coiled-coil and C2 domain containing 1A)
Species: Homo sapiens
Database: CollecTRI
Content: signed transcription factor to target gene interactions collected from curated and text-mined resources

Repressed targets (1):
- HTR1A (5-hydroxytryptamine receptor 1A): GOA, NTNU curated, SIGNOR, TFactS; PMID 12917378, 14756806, 20171170
